LAMA2 (Homo sapiens): relations recorded in Comparative Toxicogenomics Database
Gene-to-gene relations here were derived automatically, often by joining two papers through a shared chemical. They need not mean that one gene acts on the other.

LAMA2 has its expression controlled by NOG [PMID 27188386].
LAMA2 is affected by 4,4'-sulfonyldiphenol [PMID 30616060]; 9-cis-retinoic acid [PMID 15982314]; BKM120 [PMID 36139627]; N(alpha)-methyl-L-tryptophan [PMID 31054353]; S-(1,2-dichlorovinyl)-L-cysteine [PMID 35811015]; aflatoxin B1 [PMID 30157460]; all-trans-4-oxoretinoic acid [PMID 15982314]; all-trans-retinoic acid [PMID 15982314, 16604517]; arsenite(3-) [PMID 23974009]; atrazine [PMID 18585445]; benzo[a]pyrene [PMID 27901495, 30157460]; bisphenol A [PMID 29275510, 30951980, 33221593]; calcitriol [PMID 26485663]; chromium(6+) [PMID 28596144]; dorsomorphin [PMID 27188386]; doxorubicin [PMID 29803840, 37062353]; fonofos [PMID 22847954]; isotretinoin [PMID 15982314, 20436886]; lipopolysaccharide [PMID 35811015]; mifepristone [PMID 17584828]; nickel atom [PMID 25583101]; panobinostat [PMID 26272509, 27188386]; parathion [PMID 22847954]; propanal [PMID 26079696]; silicon dioxide [PMID 22431001, 25351596].
LAMA2 is affected by sodium arsenite [PMID 28589171]; sotorasib [PMID 36139627]; terbufos [PMID 22847954]; trametinib [PMID 36139627]; trichostatin A [PMID 24935251]; triclosan [PMID 30510588]; valproic acid [PMID 23179753, 24383497, 24935251, 25979313, 26272509, 27188386 and 1 more].